# 2-methyl-4-hydroxyquinoline prenyltransferase
KEGG ortholog K22799
Symbol: auaA
EC: 2.5.1.-

Reactions catalysed:
2-Methylquinolin-4-ol + trans,trans-Farnesyl diphosphate <=> Aurachin D + Diphosphate (R12050)

Pathways:
Biosynthesis of various antibiotics (map00998)
Metabolic pathways (map01100)
Biosynthesis of secondary metabolites (map01110)

Modules:
Aurachin biosynthesis, anthranilate => aurachin A (M00848)

References:
Pistorius D et al. Unprecedented anthranilate priming involving two enzymes of the acyl adenylating superfamily in aurachin biosynthesis. J Am Chem Soc 133:12362-5 (2011) doi:10.1021/ja203653w
